Category: GMP
Organism: Homo sapiens
Source: CellTypist, cell subtype

Members (7):
CTAG2, ELANE, FOXH1, MPO, NRG4, PRTN3, TRBV11-3